# LldR regulon

Organism: Cupriavidus taiwanensis
Source: RegPrecise 3
Regulator type: Transcription factor
Regulation mode: repressor
Size: 4 genes in 2 operons
Method: comparative genomics reconstruction; positions are relative to the first gene's start codon

Regulated operons:
- lldR. Site: AATTGGTCGGACCAATT at -59 (score 6.2). Genes: lldR (RALTA_B0086): Lactate-responsive regulator LldR, GntR family.
- lldE-lldG-lldF. Site: AATTGGTCCGACCAATT at -83 (score 6.3). Genes: lldE (RALTA_B0085): L-lactate dehydrogenase, Fe-S oxidoreductase subunit; lldG (RALTA_B0084): L-lactate dehydrogenase, subunit LldG; lldF (RALTA_B0083): L-lactate dehydrogenase, iron-sulfur cluster-binding subunit.

Biological process: Lactate utilization
Effector: L-lactate
Regulator family: GntR/Others
Regulator locus tag: RALTA_B0086
Regulog: LldR - Ralstonia
